ZSCAN16: innate immunity interactions
Curated in InnateDB. Organism: Homo sapiens.

ZNF434 interacts with ZSCAN16 (physical association). anti tag coimmunoprecipitation, epithelial cell, embryonic kidney cell line, PMID 26186194